Organism: Homo sapiens

Regulation collected from pathway and interaction resources:
1. ABL1 (Tyrosine-protein kinase ABL1) acts on [this gene product] [HPRD, Lit-BM-17, PhosphoPoint, SPIKE; PMID 9315092, 20841568]

Intercellular roles and location: intracellular

Target: SHD
Identifier: Q96IW2
Protein name: SH2 domain-containing adapter protein D